Organism: Mycobacterium sp. (strain KMS)

Sub-pathway: UDP from UMP (UMPK route)
Step 1 of 1: Uridylate kinase, gene pyrH (Mkms_2049), UniProt A1UEJ0, EC 2.7.4.22
  UMP + ATP = UDP + ADP [RHEA:24400]
  Regulation: Inhibited by UTP.
  Location: Cytoplasm
  Function: Catalyzes the reversible phosphorylation of UMP to UDP.
  Evidence for the pathway: by sequence model

Sub-pathway: CTP from UDP
Step 2 of 2: CTP synthase, gene pyrG (Mkms_2988), UniProt A1UH74, EC 6.3.4.2
  UTP + L-glutamine + ATP + H2O = CTP + L-glutamate + ADP + phosphate + 2 H(+) [RHEA:26426]
  L-glutamine + H2O = L-glutamate + NH4(+) [RHEA:15889]
  UTP + NH4(+) + ATP = CTP + ADP + phosphate + 2 H(+) [RHEA:16597]
  Regulation: Allosterically activated by GTP, when glutamine is the substrate; GTP has no effect on the reaction when ammonia is the substrate. The allosteric effector GTP functions by stabilizing the protein conformation that binds the tetrahedral intermediate(s) formed during glutamine hydrolysis. Inhibited by the product CTP, via allosteric rather than competitive inhibition.
  Evidence for the pathway: by sequence model

Pathway: CTP biosynthesis via de novo pathway (pyrimidine metabolism) in Mycobacterium sp. (strain KMS).
